Reaction: H2O + 3-Isopropylbut-3-enoyl-CoA <-> Coenzyme A + 3-Isopropylbut-3-enoic acid (SABIO-RK)